# alpha-1,3-mannosylglycoprotein beta-1,4-N-acetylglucosaminyltransferase A/B
KEGG ortholog K00738
Symbol: MGAT4A_B
EC: 2.4.1.145

## Reactions catalysed
UDP-N-acetyl-D-glucosamine + G00015 <=> UDP + G00020 (R05987)

## Pathways
N-Glycan biosynthesis (map00510)
Various types of N-glycan biosynthesis (map00513)
Metabolic pathways (map01100)

## Modules
N-glycan biosynthesis, complex type (M00075)

## Functional classification
KEGG Orthology (KO) > Brite Hierarchies > Protein families: metabolism > Glycosyltransferases
Enzymes > 2. Transferases > 2.4  Glycosyltransferases > 2.4.1  Hexosyltransferases > 2.4.1.145  alpha-1,3-mannosyl-glycoprotein 4-beta-N-acetylglucosaminyltransferase
Glycosyltransferases > Glycan extension > N-Glycan
Glycosyltransferase reactions [br08203.html] > N-Acetylglucosaminyltransferase reactions

## Genes in model organisms
Homo sapiens (human): MGAT4B, MGAT4A, MGAT4D
Mus musculus (house mouse): Mgat4b, Mgat4a, Mgat4d
Drosophila melanogaster (fruit fly): Mgat4b, Mgat4a
Rattus norvegicus (rat): Mgat4b, Mgat4d, Mgat4a
Danio rerio (zebrafish): mgat4b, mgat4a, zgc:154054

## Cross-references
GO: 0008454
CAZy: GT54

## References
Yoshida A et al. Tissue specific expression and chromosomal mapping of a human UDP-N-acetylglucosamine: alpha1,3-d-mannoside beta1, 4-N-acetylglucosaminyltransferase. Glycobiology 9:303-10 (1999) doi:10.1093/glycob/9.3.303
Yoshida A et al. A novel second isoenzyme of the human UDP-N-acetylglucosamine:alpha1,3-D-mannoside beta1,4-N-acetylglucosaminyltransferase family: cDNA cloning, expression, and chromosomal assignment. Glycoconj J 15:1115-23 (1998) doi:10.1023/A:1006951519522
